Metabolic model of anaerobic ethane oxidation in “Ca
“Candidatus Ethanoperedens,” a Thermophilic Genus of Archaea Mediating the Anaerobic Oxidation of Ethane. Cedric Jasper Hahn, et al. mBio. 2020 Mar-Apr;11(2):e00600-20. PMC7175092, F4

Metabolic model of anaerobic ethane oxidation in “Ca. Ethanoperedens thermophilum.” Ethane is activated in the ethane-specific MCR. The produced CoM-bound ethyl groups are consecutively oxidized and transformed to CoA-bound acetyl units. Acetyl-CoA is cleaved using the ACDS of the Wood-Ljungdahl pathway. The remaining methyl groups are fully oxidized on the reversed methanogenesis pathway. Similarly to ANME archaea and “Ca. Syntrophoarchaeum,” “Ca. Ethanoperedens” does not contain a reductive pathway; hence, electrons released during ethane oxidation are transferred to the partner bacterium “Ca. Desulfofervidus auxilii.” Therefore, in both partners, cytochromes and pili are present and expressed, similarly to what is described in thermophilic consortia performing AOM () (for detailed expression patterns, see ).
